Reaction catalysed:
- alpha-D-mannosyl-(1->3)-alpha-D-galactosyl-diphospho-di-trans,octa-cis-undecaprenol + GDP-alpha-D-mannose = alpha-D-Man-(1->2)-alpha-D-Man-(1->3)-alpha-D-Gal-di-trans,octa-cis-undecaprenyl diphosphate + GDP + H(+)
Rhea reactions: alpha-D-mannosyl-(1->3)-alpha-D-galactosyl-diphospho-di-trans,octa-cis-undecaprenol + GDP-alpha-D-mannose = alpha-D-Man-(1->2)-alpha-D-Man-(1->3)-alpha-D-Gal-di-trans,octa-cis-undecaprenyl diphosphate + GDP + H(+) (RHEA:66968)

This is EC 2.4.1.380, GDP-Man:alpha-D-Man-(1->3)-alpha-D-Gal diphosphoundecaprenol alpha-1,2-mannosyltransferase.
Class: Transferases (EC 2.-.-.-) > Glycosyltransferases (EC 2.4.-.-) > Hexosyltransferases (EC 2.4.1.-)
Comments:
- The enzyme, present in Salmonella strains that belong to group C2, participates in the biosynthesis of the repeat unit of O antigens produced by these strains.
